SLC30A9 (Homo sapiens): relations recorded in Comparative Toxicogenomics Database
This database curates links between chemicals and genes. Its gene-to-gene pairs are inferred by rule, often only because both genes are linked to the same chemical, so the cited papers may not show a direct effect.

SLC30A9 has its state changed by ADIPOQ [PMID 19081562, 23665804, 29389661]; AKR1C3 [PMID 19010312, 20036328, 23665804, 29389661]; AQP7 [PMID 11972053, 32406909]; AQP9 [PMID 11972053, 19341753, 32406909]; AS3MT [PMID 28537708, 32406909]; BMP15 [PMID 22366471, 23665804, 29389661]; BMP2 [PMID 23313114, 23665804, 29389661]; CGA [PMID 19501113, 20378682, 22451503, 23665804, 29389661]; CGB3 [PMID 8263139, 18191855, 19368227, 20130263, 22429990, 22461451 and 3 more]; CGB5 [PMID 8263139, 18191855, 19368227, 20130263, 22429990, 22461451 and 3 more]; CGB8 [PMID 8263139, 18191855, 19368227, 20130263, 22429990, 22461451 and 3 more]; COMT [PMID 15288375, 23665804, 29389661]; CTSL [PMID 23968587, 32406909]; CYP19A1 [PMID 9435150, 16024248, 16030167, 16054388, 16569475, 21259292 and 5 more]; CYP1A1 [PMID 23665804, 29389661, 31374317]; CYP2C19 [PMID 9714305, 23665804, 29389661]; ESR1 [PMID 16061840, 23665804, 29389661]; ESRRA [PMID 20351196, 23665804, 29389661]; FGF8 [PMID 23665804, 29389661]; FGF9 [PMID 22798350, 23665804, 29389661]; FSHB [PMID 8263139, 17028438, 18535249, 19081562, 19501113, 22067323 and 13 more]; GDF9 [PMID 22366471, 23665804, 29389661]; GSTO1 [PMID 16930657, 32406909]; HSD17B1 [PMID 16054388, 18855374, 23665804, 29389661]; HSD17B12 [PMID 16166196, 17280614, 17641292, 23665804, 29389661].
SLC30A9 has its state changed by HSD17B2 [PMID 16054388, 23665804, 29389661]; HSD17B4 [PMID 16054388, 23665804, 29389661]; HSD17B7 [PMID 16054388, 23665804, 29389661]; IGF1 [PMID 17656051, 19081562, 21239528, 21315524, 22798350, 23152920 and 3 more]; IGF2 [PMID 23665804, 24055520, 29389661]; LHB [PMID 8263139, 19394185, 23433069, 23665804, 29389661]; NAMPT [PMID 23315983, 23665804, 29389661]; PNP [PMID 12928150, 19248796, 32406909]; PRL [PMID 2943108, 12650681, 23665804, 29389661]; SLCO1B1 [PMID 16479312, 32406909]; SULT1E1 [PMID 23665804, 29389661]; TGFB1 [PMID 18635743, 23665804, 29389661]; TNF [PMID 16030167, 23665804, 29389661].
SLC30A9 is affected by 17beta-estradiol [PMID 23665804, 29389661]; 17beta-hydroxy-17-methylestra-4,9,11-trien-3-one [PMID 28751236]; 4,4'-sulfonyldiphenol [PMID 28751236, 34186270]; Resveratrol [PMID 23557933]; aristolochic acid A [PMID 33212167]; arsenite(3-) [PMID 32406909]; bisphenol A [PMID 28273538, 28751236, 31601247, 34186270]; copper(II) sulfate [PMID 19549813]; cyclosporin A [PMID 25562108]; dicrotophos [PMID 28302478]; disodium selenite [PMID 18175754]; fulvestrant [PMID 31601247]; methylmercury chloride [PMID 23458150, 28001369]; methylparaben [PMID 31745603]; valproic acid [PMID 23179753, 25979313]; zidovudine [PMID 24292225].
SLC30A9 is in a complex with AR; ESR1; G3BP1.